NFATC4 (nuclear factor of activated T-cells, cytoplasmic, calcineurin-dependent 4)
Signalling relations curated in SPIKE. Organism: Homo sapiens.

Member of: NFATs (family)
Upstream: p38 inhibits (-) NFATC4 by phosphorylation [Yang 2002, PMID 11997522]
Interacts with: UBC [PMID 19026640]; YWHAQ (IP) [PMID 16713569]